Regulon: RosR regulon
Species: Corynebacterium jeikeium K411
Database: RegPrecise 3
Biological process: Peroxide stress response
Effector: Hydrogen peroxide; Manganese ion, (Mn2+); Iron ion, (Fe2+)
Regulator family: MarR
Regulator locus tag: jk2061
Regulog: RosR - Corynebacteriaceae
Regulator type: Transcription factor
Regulation mode: repressor
Size: 3 genes in 3 operons
Method: comparative genomics reconstruction; positions are relative to the first gene's start codon

Regulated operons:
- rosR. Site: TAGTTGATGTATCAACTA at -46 (score 5.6). Genes: rosR (jk2061): Peroxide stress response transcriptional regulator RosR, MarR family.
- cg1322. Site: TAGTTGATACATCAACTA at -88 (score 5.7). Genes: cg1322 (jk2060): Predicted polyisoprenoid-binding protein.
- poxB. Site: TTGGAGGCATGGCTAAAA at -8 (score 3.7). Genes: poxB (jk0715): Pyruvate oxidase (EC 1.2.2.2).
